Organism: Homo sapiens
Source: iPTMnet

Substrates (phosphorylation sites) (2):
- PPP1CA (protein phosphatase 1 catalytic subunit alpha): T320 (neXtProt); T320 (SIGNOR); PMID 12393858, 21996745, 22220831
- CFTR (CF transmembrane conductance regulator): S737 (neXtProt); PMID 16887929

Enzyme: LMTK2 (lemur tail kinase 2)
